Pathway figure: Basophils activation of patients with chronic spontaneous urticaria in response to C5a despite failure to respond to IgE-mediated stimuli
Paper: Basophils activation of patients with chronic spontaneous urticaria in response to C5a despite failure to respond to IgE-mediated stimuli. Daiki Matsubara, et al. Front Immunol. 2022;13:994823. PMC9559203, F7

Caption: Summarized image of the role of basophils of responders and non-responders in CSU. Basophils of responders are activated via both the IgE-FcϵRI and C5a-C5aR pathways. On the other hand, basophils of non/low-responders are activated via the C5a-C5aR, but not the IgE-FcϵRI pathway. Therefore, C5a-C5aR stimulation may be a main activation pathway of non/low-responders with CSU. Histamine released from basophils may synergistically induce TF expression on vascular endothelial cells together with certain proinflammatory substances, such as LPS, TNFα. Spontaneous histamine released from basophils and other TF inducers may contribute to the synergistic expression of TF on vascular endothelial cells, followed by C5a production through the extrinsic coagulation pathway.
